Escherichia coli str. B substr. BL21(DE3) (BioModels MODEL2408040002): Ascorbate and aldarate metabolism
Organism: Escherichia coli
10 reactions and 15 genes.
The model assigns no subsystems; reactions are grouped by the KEGG pathway of their KEGG reaction, so a group may be only a fragment of its pathway.

- 2,3-Dioxo-L-gulonate + H+ + NADH => 3-Dehydro-L-gulonate + NAD+ in the cytosol. 2,3 dioxo-L-gulonate reductase (EC 1.1.1.130), encoded by yiaK [ECD_03427].
- 3-Dehydro-L-gulonate + ATP => 3-keto-L-gulonate-6-phosphate + ADP + H+ in the cytosol. 3-keto-L-gulonate kinase (EC 2.7.1.53), encoded by lyxK [ECD_03432].
- 3-keto-L-gulonate-6-phosphate + H+ => CO2 + L-Xylulose 5-phosphate in the cytosol. 3-keto-L-gulonate 6-phosphate decarboxylase (EC 4.1.1.85), encoded by ulaD [ECD_04063] or sgbH [ECD_03433].
- L-Xylulose 5-phosphate => L-Ribulose 5-phosphate in the cytosol. L-xylulose 5-phosphate 3-epimerase (EC 5.-.-.-, 5.1.3.22), encoded by ulaE [ECD_04064] or sgbU [ECD_03434].
- L-Ribulose 5-phosphate <=> D-Xylulose 5-phosphate in the cytosol. L-ribulose-phosphate 4-epimerase (EC 5.1.3.4), encoded by ulaF [ECD_04065] or araD [ECD_00063] or sgbE [ECD_03435].
- L-ascorbate-6-phosphate + H2O => 3-keto-L-gulonate-6-phosphate + H+ in the cytosol. L-ascorbate 6-phosphate lactonase (EC 3.1.1.-), encoded by ulaG [ECD_04059].
- H2O + 2 NAD+ + UDPglucose => 3 H+ + 2 NADH + UDP-D-glucuronate in the cytosol. UDPglucose 6-dehydrogenase (EC 1.1.1.22), encoded by ugd [ECD_01930].
- D-Glucarate => 5-Dehydro-4-deoxy-D-glucarate + H2O in the cytosol. Glucarate dehydratase (EC 4.2.1.40), encoded by gudX [ECD_02633] or gudD [ECD_02632].
- 5-Dehydro-4-deoxy-D-glucarate => 2-Hydroxy-3-oxopropanoate + Pyruvate in the cytosol. 5-dehydro-4-deoxyglucarate aldolase (EC 4.1.2.20), encoded by garL [ECD_02991].
- D-Galactarate => 5-Dehydro-4-deoxy-D-glucarate + H2O in the cytosol. Galactarate dehydratase (EC 4.2.1.42), encoded by garD [ECD_02993].

Genes: ulaF, araD, sgbE, garL, ulaD, sgbH, ulaE, sgbU, yiaK, ulaG, ugd, gudX, gudD, lyxK, garD